Curated chemical-gene interactions, Comparative Toxicogenomics Database
Organism: Danio rerio

The compound results in increased expression of mRNA:
- cyp1a (PMID 28186253)

The compound results in increased expression of protein:
- cyp1a (PMID 29094189)

Interactions in context:
- the compound binds to and results in increased activity of AHR1A protein (PMID 28186253)
- the compound binds to and results in increased activity of AHR1B protein (PMID 28186253)
- the compound binds to and results in increased activity of AHR2 protein (PMID 28186253)

Effects on cell and tissue processes:
- [the compound affects larval development] which affects axis specification, in Body Regions (PMID 29094189)
- [the compound affects larval development] which affects brain development, in Body Regions (PMID 29094189)
- [the compound affects larval development] which affects caudal fin development, in Body Regions (PMID 29094189)
- [the compound affects larval behavior] which affects chemosensory behavior (PMID 29094189)
- the compound affects embryo development, in Embryo, Nonmammalian (PMID 29094189)
- [the compound affects larval development] which affects eye development, in Body Regions (PMID 29094189)
- the compound affects larval behavior (PMID 29094189)
- [the compound affects larval behavior] which affects optomotor response (PMID 29094189)
- the compound affects larval development, in Body Regions (PMID 29094189)
- the compound affects larval development, in Yolk Sac (PMID 29094189)
- the compound affects larval development, in Jaw (PMID 29094189)
- [the compound affects larval development] which affects pectoral fin development, in Body Regions (PMID 29094189)
- [the compound affects larval development] which affects pericardium development, in Body Regions (PMID 29094189)
- [the compound affects larval development] which affects thigmotaxis, in Body Regions (PMID 29094189)
- the compound affects regulation of embryonic development, in Embryo, Nonmammalian (PMID 28186253)

Compound: Acridines (MeSH D000166)
